AT1G02190, protein CER1-like 1 (Arabidopsis thaliana)

Lipid-related gene in the LIPID MAPS Proteome Database (LMP011087). Gene ID 839541. UniProt F4HVX7.

Synonyms: T6A9.15
Alternate names: protein CER1-like 1
Similarity: Belongs to the sterol desaturase family. {ECO:0000305}.
Subcellular Location: Membrane {ECO:0000305}; Multi-pass membrane protein {ECO:0000305}.
Tissue Specificity: Expressed in flowers and siliques. Not detected in pollen, pedicels and seeds. {ECO:0000269 PubMed:21386033, ECO:0000269 PubMed:8718622}.
GO function: iron ion binding (IEA); oxidoreductase activity (IEA)
GO process: fatty acid biosynthetic process (IEA)
GO component: integral component of membrane (IEA)
Domains: Fatty_acid_hydroxylase; Uncharacterised domain Wax2, C-terminal